Organism: Dictyostelium discoideum
Source: iPTMnet
Note: the organism is that of the substrates

Substrates (phosphorylation sites) (1):
- gskA (GSK family protein kinase): Y214 (UniProt); Y220 (UniProt); PMID 12408804

Enzyme: zakA
